Automatic matches of the figure's words to Homo sapiens gene names (unchecked): NODAL, GDF1, GDF3, SMAD2, SMAD4, FOXH1

Caption: (A) Nodal binds to its cell surface receptor in the presence of the co-receptor EGF-CFC, activating the resulting complex. After phosphorylation, the Smad2/Smad4 complex translocates to the nucleus. Upon binding of the transcription factor FoxH1, transcription of Nodal target genes is initiated. (B) Nodal-independent transcription via the same pathway does not require the co-receptor EGF-CFC or the transcription factor FoxH1. (C) Lefty antagonises Nodal function by blocking either its co-receptor, EGF-CFC, or by directly binding to Nodal. Factors that evolved in the ancestor of bilaterians are displayed in red, all other factors evolved in the ancestor of eumetazoans or earlier. Figure modified after .
Paper: The genetic factors of bilaterian evolution. Peter Heger, et al. eLife. 2020;9:e45530. PMC7535936, Figure 5—figure supplement 1
Pathway figure: Schematic outline of the Nodal signaling pathway in vertebrates
